Chenodeoxyglycocholoyl-CoA (cpd03242) in ModelSEED biochemistry

formula C45H71N7O19P3S, charge -3, mass 1138.0

Consumed in:
- Propionyl-CoA + Chenodeoxyglycocholoyl-CoA <=> CoA + H+ + 3alpha,7alpha-Dihydroxy-5beta-24-oxocholestanoyl-CoA (rxn03288, EC 2.3.1.16)
- Glycine + Chenodeoxyglycocholoyl-CoA <=> CoA + 2 H+ + Chenodeoxyglycocholate (rxn03298, EC 2.3.1.65)